A schematic pathway illustrating the role of ROS-dependent RhoA activation in collagen synthesis and lung fibrosis in oxygen toxicity
Reactive Oxygen Species-dependent RhoA Activation Mediates Collagen Synthesis in Hyperoxic Lung Fibrosis. Dmitry Kondrikov, et al. Free Radic Biol Med. ;50(11):1689-1698. PMC3097427, Figure 10

A schematic pathway illustrating the role of ROS-dependent RhoA activation in collagen synthesis and lung fibrosis in oxygen toxicity. Hyperoxia induces the formation of ROS which causes RhoA-GDI dissociation and RhoA activation. RhoA activation leads to the increase in collagen synthesis in lung fibroblasts and lung fibrosis caused by oxygen toxicity.

Candidate Homo sapiens genes, from OCR of the figure and alias matching: RHOA, ROCK1, ROCK2
